# SUMO specific peptidases
Organism: Homo sapiens
Source: HGNC, mainclass

Members (7):
- SENP1, SENP2, SENP3, SENP5, SENP6, SENP7, SENP8